The Phage Disruptin (Disruptin) Family (TC 1.M.16)

Transporter Classification Database family. Class 1: Channels/Pores; subclass 1.M: .

The Phage Disruptin (Disruptin) Family

Lysis of Gram-negative bacteria by dsDNA phages is accomplished through either the canonical holin-endolysin pathway or the pinholin-SAR endolysin pathway. During lysis, the outer membrane (OM) is disrupted, typically by two-component spanins or unimolecular spanins. However, in the absence of spanins, phages use alternative proteins called Disruptin to disrupt the OM. The Disruptin family includes the cationic antimicrobial peptide gp28, which is found in the virulent podophage φKT. In this study, EPR spectroscopy was used to analyze the dynamics and topology of gp28 incorporated into a lipid bilayer, revealing differences in mobility, depth parameter, and membrane interaction among different segments and residues of the protein. Results indicate that multiple points of helix 2 and helix 3 interact with the phospholipid membrane, while others are solvent-exposed, suggesting that gp28 is a surface-bound peptide. The CW-EPR power saturation data and helical wheel analysis confirmed the amphipathic-helical structure of gp28. Additionally, course-grain molecular dynamics simulations were further used to develop the structural model of the gp28 peptide associated with the lipid bilayers. Based on the data obtained, a structural topology model for gp28 with respect to the membrane has been proposed.

Most phages of Gram-negative hosts encode spanins for disruption of the outer membrane, the last step in host lysis. However, bioinformatic analysis indicates that ∼15% of these phages lack a spanin gene, suggesting they have an alternate way of disrupting the OM. Holt et al. 2021 showed that the T7-like coliphage phiKT causes the explosive cell lysis associated with spanin activity despite not encoding spanins. A putative lysis cassette cloned from the phiKT late gene region includes the hypothetical novel gene 28 located between the holin and endolysin genes and supports inducible lysis in E. coli K-12. Moreover, induction of an isogenic construct lacking gene 28 resulted in divalent cation-stabilized spherical cells rather than lysis, implicating gp28 in OM disruption. Additionally, gp28 was shown to complement the lysis defect of a spanin-null λ lysogen. Gene 28 encodes a 56-amino acid cationic protein with predicted amphipathic helical structure and is membrane-associated after lysis (Holt et al. 2021). Disruptin, a cell-penetrating peptide degrader of EGFR, is a cell-penetrating peptide that can be used in cancer therapy (Mehta et al. 2021). It acts both by inhibiting Hsp90 chaperoning and dissociating the active asymmetric EGFR (epiderman growth factor receptor) dimer, which leads to an increase in engagement of activated EGFR with the proteolytic degradation machinery and subsequent loss from the cells. Disruptin is an N-terminally biotinylated nonadecapeptide, with 8 amino acids from the αC-helix-β4 sheet loop of EGFR (S767-C774) fused to a TAT undecapeptide (Mehta et al. 2021).